Rapid tip growth: Insights from pollen tubes
Rapid tip growth: Insights from pollen tubes. Yuan Qin, et al. Semin Cell Dev Biol. ;22(8):816-824. PMC3210868, Figure 2

The network is composed of several pathways coordinately promoting tip-targeted exocytosis and positive and negative feedback loops, which may balance each other to maintain a certain size of the apical ROP1 cap that defines tip growth domain or may allow the oscillation of the ROP1 activity. ROP1 is locally activated in the PM to determine the site of exocytosis and activates multiple pathways leading to polar exocytosis. The RIC4 pathway promotes F-actin assembly and induces the accumulation of exocytic vesicles to the tip, and promotes positive feedback loops to increase the area of active ROP1 probably by targeting ROP1 upstream components such as RopGEFs and PRK2. Positive feedbacks coupled with diffusion rapidly generate the apical cap of active ROP1 that defines the tip growth domain. Meanwhile, ROP1 also activates the RIC3–calcium pathway. RIC3-dependent Ca2+ promotes tip F-actin disassembly and facilitates exocytosis. Polar exocytosis is also promoted by another likely ROP1 effector, RIP1/ICR1, which subsequently target recruits the SEC3 exocyst subunit that mediates the tethering of exocytic vesicles on the PM. Polarized exocytosis brings the REN1 RhoGAP to the apical PM, which deactivate PM-localized active ROP1. Thus the REN1-based negative-feedback globally inhibits ROP1, prevents excess ROP1 activation in the apical PM, and restricts the enlargement of the apical cap to the tip growth domain.
